Organism: Homo sapiens

Regulation collected from pathway and interaction resources:
Binding partners, no direction known: CACNB3 [HINT, HuRI, IntAct; PMID 33961781, 32296183]; GLRX3 [DIP, HINT, HPRD, HuRI, IntAct, SPIKE; PMID 26302480, 27519415, 33961781, 16189514, 21516116, 25416956, 29892012, 31515488, 32296183]; NDOR1 [HINT, HuRI, IntAct; PMID 27519415, 33961781, 25416956, 31515488, 32296183]

Intercellular roles and location: intracellular

Target: CIAPIN1
Identifier: Q6FI81
Protein name: Anamorsin